Equation: (2E,6E)-farnesyl diphosphate + H2O = (+)-isoafricanol + diphosphate
Left side:
- (2E,6E)-farnesyl diphosphate [2-trans,6-trans-farnesyl diphosphate(3−)]: CHEBI:175763; formula C15H25O7P2, charge -3; SMILES CC(C)=CCC/C(C)=C/CC/C(C)=C/COP(=O)([O-])OP(=O)([O-])[O-]
- H2O [water]: CHEBI:15377; formula H2O, charge 0; SMILES O
Right side:
- (+)-isoafricanol: CHEBI:137522; formula C15H26O, charge 0; SMILES C[C@@H]1CC[C@H]2[C@]3(C)C[C@@H]3CC(C)(C)C[C@@]12O
- diphosphate [diphosphate(3−)]: CHEBI:33019; formula HO7P2, charge -3; SMILES O=P([O-])([O-])OP(=O)([O-])O
Reaction SMILES (left to right): CC(C)=CCC/C(C)=C/CC/C(C)=C/COP(=O)([O-])OP(=O)([O-])[O-].[H]O[H]>>[H][C@@]12CC[C@@H](C)[C@]1(O)CC(C)(C)C[C@H]1C[C@]12C.O=P([O-])([O-])OP(=O)([O-])O
Status: approved, chemically balanced.

Enzymes curated in Swiss-Prot (3 proteins, 3 organisms):
- Streptomyces malaysiensis: DNK48_39945 (A0A291SJC7; experimental; PMID:28247907)
- Streptomyces violaceusniger (strain Tu 4113): Strvi_5748 (G2P5T1; experimental; PMID:24626486)
- Trichoderma atroviride (Hypocrea atroviridis): tatc6 (A0A5S9I252; physiological direction left-to-right; experimental; PMID:31418991)

Literature: PMID:28247907, PMID:31418991, PMID:24626486

Enzyme classification: EC 4.2.3.157, (+)-isoafricanol synthase
Cross-references: MetaCyc RXN-18784; KEGG R11822
Rhea entry RHEA:53616.
